FLVCR1: pathway-derived functional interactions
Reactome functional interaction network. Organism: Homo sapiens.

- FLVCR1 is acted on by [expression control] TAL1.